Organism: Saccharomyces cerevisiae S288C
Source: YHTP2008, clusters from affinity purification and mass spectrometry

Subunits:
- ELP2
- ELP3
- ELP4
- ELP6
- IKI1
- IKI3
- KTI12

Related known complex: transcription elongation factor complex; RNA polymerase II holoenzyme

Complex: High-throughput cluster 54